Tosylphenylalanyl Chloromethyl Ketone
organism not stated, Comparative Toxicogenomics Database, MeSH D014108

Tosylphenylalanyl Chloromethyl Ketone results in decreased activity of protein:
- PDPK1 (PMID 16178010)

Effects on cell and tissue processes:
- Acetylcysteine inhibits the reaction [Tosylphenylalanyl Chloromethyl Ketone results in increased apoptotic process], in T-Lymphocytes, Cell Line, Transformed (PMID 10381628)
- Cysteine inhibits the reaction [Tosylphenylalanyl Chloromethyl Ketone results in increased apoptotic process], in T-Lymphocytes, Cell Line, Transformed (PMID 10381628)
- Tosylphenylalanyl Chloromethyl Ketone results in increased apoptotic process, in T-Lymphocytes, Cell Line, Transformed (PMID 10381628)
- Acetylcysteine inhibits the reaction [Tosylphenylalanyl Chloromethyl Ketone results in decreased cell population proliferation], in T-Lymphocytes, Cell Line, Transformed (PMID 10381628)
- Cysteine inhibits the reaction [Tosylphenylalanyl Chloromethyl Ketone results in decreased cell population proliferation], in T-Lymphocytes, Cell Line, Transformed (PMID 10381628)
- Tosylphenylalanyl Chloromethyl Ketone results in decreased cell population proliferation, in T-Lymphocytes, Cell Line, Transformed (PMID 10381628)
